EC 4.1.1.23, orotidine-5'-phosphate decarboxylase (SABIO-RK enzyme)
Other names: orotidine-5'-phosphate carboxy-lyase (UMP-forming); orotidine-5'-monophosphate decarboxylase; orotodylate decarboxylase; orotidine phosphate decarboxylase; OMP decarboxylase; orotate monophosphate decarboxylase; orotidine monophosphate decarboxylase; orotidine phosphate decarboxylase; OMP-DC; orotate decarboxylase; orotidine 5'-phosphate decarboxylase; orotidylic decarboxylase; orotidylic acid decarboxylase; orotodylate decarboxylase; ODCase; orotic decarboxylase; orotidine-5'-phosphate carboxy-lyase
Class: Lyases > Carbon-carbon lyases > carboxy-lyases

Reactions measured:
- Orotidine 5'-phosphate <-> CO2 + UMP